Pathway figure: A Three Enzyme Pathway for 2-Amino-3-Hydroxycyclopent-2-Enone Formation and Incorporation in Natural Product Biosynthesis
Paper: A Three Enzyme Pathway for 2-Amino-3-Hydroxycyclopent-2-Enone Formation and Incorporation in Natural Product Biosynthesis. Wenjun Zhang, et al. J Am Chem Soc. ;132(18):6402-6411. PMC2866186, F8a

Caption: Proposed PLP-dependent catalytic mechanism of ORF34. (A) Mechanism for ALA synthesis. In the substrate-free state, PLP is bound by enzyme (internal aldimine). The incoming glycine induces transaldimination, leading to the PLP=Gly adduct (external aldimine). The electrophilic substrate succinyl-CoA is attacked by the PLP-activated glycine, leading to C-C bond formation with the release of CoASH. Decarboxylation and reprotonation result in formation of the PLP=ALA adduct that is finally released to regenerate the internal aldimine. (B) Mechanism for C5N synthesis. ALA-CoA induces transaldimination, yielding the ALA-CoA=PLP complex. The thioester carbonyl in ALA-CoA is then attacked by the PLP-activated ALA moiety intramolecularly, leading to C-C bond formation with the release of CoASH. The PLP=C5N complex is finally released to regenerate internal aldimine. (C) Three-dimensional structural model of the ORF34 active site. The structure was modeled on the R. capsulatus ALAS using the online program HHpred, and the substrates were docked using the software GOLD.
